Relations of Homo sapiens ADAM22 in Comparative Toxicogenomics Database, through Pathway Commons
Pathway Commons computed the links between genes from records about chemicals. Many just mean that two genes share a chemical or a treatment in the cited papers.

ADAM22 has its expression controlled by NOG [PMID 27188386].
ADAM22 is affected by 17beta-estradiol [PMID 19429434]; 2,3,7,8-tetrachlorodibenzodioxine [PMID 21296121, 32109520]; Aflatoxin B2 alpha [PMID 30157460]; FR900359 [PMID 37730182]; N(alpha)-methyl-L-tryptophan [PMID 31054353]; aflatoxin B1 [PMID 30157460]; all-trans-retinoic acid [PMID 33167477]; aristolochic acid A [PMID 33212167]; benzo[e]pyrene [PMID 30157460]; bis(2-ethylhexyl) phthalate [PMID 31163220]; calcitriol [PMID 21592394]; diazinon [PMID 22964155]; dorsomorphin [PMID 27188386]; methapyrilene [PMID 30157460]; methotrexate [PMID 24449571]; methylmercury chloride [PMID 28001369]; nickel atom [PMID 25583101]; panobinostat [PMID 26272509, 27188386]; paracetamol [PMID 26690555]; phenylmercury acetate [PMID 26272509, 27188386]; raloxifene hydrochloride [PMID 19429434]; sodium arsenite [PMID 28589171]; sulforaphane [PMID 31838189]; sunitinib [PMID 31533062]; tamoxifen [PMID 19429434].
ADAM22 is affected by testosterone [PMID 21592394]; trichostatin A [PMID 26272509]; triclosan [PMID 30510588]; tris(2-butoxyethyl) phosphate [PMID 29024780]; urethane [PMID 28818685]; valproic acid [PMID 23179753, 25979313].